EDNRA (Homo sapiens): relations recorded in NCI Pathway Interaction Database
Pathway Commons derived these pairs by rule from the database's reactions. Any PMIDs belong to those reactions, and may not test the pair.

EDNRA catalyses a step that follows the step catalysed by PIP5K1A [PMID 1319997, 2558572, 3144974, 8474027, 15143197, 16452634 and 1 more].